Candidate Homo sapiens genes, from OCR of the figure and alias matching: VIT

Caption: Modulation of the flavonoid pathway under calcium fertilizer application. Log2FC (D/C) levels of DEGs are presented at Turn-CK, Ripe-CK, Turn-T, and Ripe-T, respectively, from left to right. Notes: The bold red font in the gene name indicates genes that were upregulated during the veraison period and downregulated during maturity; the bold purple font are genes that were downregulated during both veraison period and maturity periods; the bold green font are genes that were upregulated during both veraison period and maturity periods; genes that are in bold blue were downregulated during the veraison period and genes that were upregulated during maturity; those that are marked in bold dark red are genes that were expressed unchanged during the veraison period and upregulated during maturity. ‘CK’ refers to control samples (not treated), ‘T’ refers to treated samples, ‘Turn’ refers to veraison stage, and ‘Ripe’ refers to the mature stage. (For interpretation of the references to color in this figure legend, the reader is referred to the web version of this article.)
Paper: Transcriptome and metabolite profiling reveal that spraying calcium fertilizer reduces grape berry cracking by modulating the flavonoid biosynthetic metabolic pathway. Chuan Zhang, et al. Food Chem (Oxf). 2021 Jul 30;2:100025. PMC8991952, F4
Pathway figure: Transcriptome and metabolite profiling reveal that spraying calcium fertilizer reduces grape berry cracking by modulating the flavonoid biosynthetic metabolic pathway
